MNXR198544: Precorrin-3B C17-methyltransferase

Reaction: S-adenosyl-L-homocysteine (MNXM1102167) + Precorrin 4 (MNXM1368136) = S-adenosyl-L-methionine (MNXM1363767) + Precorrin 3B (MNXM1367116)
Not balanced or not checked.
Compounds:
- S-adenosyl-L-homocysteine (MNXM1102167; chebi:57856), C14H20N6O5S, charge 0, SMILES NC1=NC=NC2=C1N=CN2[C@@H]1O[C@H](CSCC[C@H]([NH3+])C(=O)[O-])[C@@H](O)[C@H]1O
- Precorrin 4 (MNXM1368136; biggM:pre4)
- S-adenosyl-L-methionine (MNXM1363767; chebi:59789), C15H23N6O5S, charge 1, SMILES C[S+](CC[C@H]([NH3+])C(=O)[O-])C[C@H]1O[C@@H](N2C=NC3=C2N=CN=C3N)[C@H](O)[C@@H]1O
- Precorrin 3B (MNXM1367116; biggM:pre3b)
EC numbers: 2.1.1.131 (precorrin-3B C(17)-methyltransferase)

The same reaction in each source database:
- BiGG PC17M (Precorrin-3B C17-methyltransferase): S-Adenosyl-L-homocysteine + 3 H+ + Precorrin 4 = S-Adenosyl-L-methionine + Precorrin 3B
- BiGG PC17M_1 (Precorrin-3B methyltransferase): S-Adenosyl-L-homocysteine + 2 H+ + Precorrin 4 = S-Adenosyl-L-methionine + Precorrin 3B
